# R-nitrile:glutathione R-transferase
KEGG reaction R08511

[Equation]
Nitrile + Glutathione <=> Hydrogen cyanide + R-S-Glutathione

[Compounds]
  Glutathione (C00051, C10H17N3O6S)
  Nitrile (C00726, CNR)
  Hydrogen cyanide (C01326, CHN)
  R-S-Glutathione (C02320, C10H16N3O6SR)

[Substrate-product pairs]
  Glutathione / R-S-Glutathione (RC00948)

[Enzymes]
  glutathione transferase (EC 2.5.1.18)

[Comment]
  glutathione S-transferase
